CUX1 (cut like homeobox 1)
Homo sapiens, TRRUST v2

Content: regulatory links found by sentence-based text mining and checked by hand

Activated targets (2):
- CYBB (cytochrome b-245 beta chain): PMID 14605447
- WNT5A (Wnt family member 5A): PMID 17227781, 23359789

Targets, direction not stated (6):
- CDKN1B (cyclin dependent kinase inhibitor 1B): PMID 19332113
- CFTR (CF transmembrane conductance regulator): PMID 10075672
- CR2 (complement C3d receptor 2): PMID 19487031
- ECT2 (epithelial cell transforming 2): PMID 21886810
- FTO (FTO alpha-ketoglutarate dependent dioxygenase): PMID 23341774
- RACGAP1 (Rac GTPase activating protein 1): PMID 21886810
